Organism: Listeria monocytogenes serovar 1/2a (strain ATCC BAA-679 / EGD-e)

Sub-pathway: acetyl-CoA from myo-inositol
Step 3 of 7: 3D-(3,5/4)-trihydroxycyclohexane-1,2-dione hydrolase, gene iolD (lmo0386), UniProt Q8Y9Y1, EC 3.7.1.22
  3D-3,5/4-trihydroxycyclohexane-1,2-dione + H2O = 5-deoxy-D-glucuronate + H(+) [RHEA:25836]
  Cofactors: Mg(2+), thiamine diphosphate
  Function: Involved in the cleavage of the C1-C2 bond of 3D-(3,5/4)-trihydroxycyclohexane-1,2-dione (THcHDO) to yield 5-deoxy-glucuronate (5DG).
  Evidence for the pathway: by sequence model
Step 4 of 7: 5-deoxy-glucuronate isomerase, gene iolB (lmo0384), UniProt Q8Y9Y3, EC 5.3.1.30
  5-deoxy-D-glucuronate = 5-dehydro-2-deoxy-D-gluconate [RHEA:25840]
  Function: Involved in the isomerization of 5-deoxy-glucuronate (5DG) to 5-dehydro-2-deoxy-D-gluconate (DKG or 2-deoxy-5-keto-D-gluconate).
  Evidence for the pathway: by sequence model
Step 5 of 7: 5-dehydro-2-deoxygluconokinase, gene iolC (lmo0385), UniProt Q8Y9Y2, EC 2.7.1.92
  5-dehydro-2-deoxy-D-gluconate + ATP = 6-phospho-5-dehydro-2-deoxy-D-gluconate + ADP + H(+) [RHEA:13497]
  Function: Catalyzes the phosphorylation of 5-dehydro-2-deoxy-D-gluconate (2-deoxy-5-keto-D-gluconate or DKG) to 6-phospho-5-dehydro-2-deoxy-D-gluconate (DKGP).
  Evidence for the pathway: by sequence model
Step 7 of 7: Malonate-semialdehyde dehydrogenase, gene iolA (lmo0383), UniProt Q8Y9Y4, EC 1.2.1.27
  3-oxopropanoate + NAD(+) + CoA + H2O => hydrogencarbonate + acetyl-CoA + NADH + H(+) [RHEA:76615]
  2-methyl-3-oxopropanoate + NAD(+) + CoA + H2O => propanoyl-CoA + hydrogencarbonate + NADH + H(+) [RHEA:20804]
  Evidence for the pathway: by sequence model

Pathway: myo-inositol degradation into acetyl-CoA (polyol metabolism) in Listeria monocytogenes serovar 1/2a (strain ATCC BAA-679 / EGD-e).
